Text mining of the figure suggests these Mus musculus genes: Nf1, ac, ras, Fosb

Caption: Schematic diagram illustrating D1R and NMDAR signaling cascades in heterozygous Nf1 mice. In the striatum, dopamine activates D1R leading to cAMP formation and PKA activation that in turn leads to ERK1/2 phosphorylation. In addition, stimulation of NMDAR promotes Ras activation through Ras-GRF1 which catalyzes the conversion of inactive Ras-GDP to active Ras-GTP. This process is counteracted by neurofibromin, which diminishes Ras activity. However, in heterozygosis (Nf1+/−) the balance between Ras-GTP and Ras-GDP is displaced towards the active form, favoring ERK1/2 phosphorylation while cAMP levels are reduced.
Paper: Genetic enhancement of Ras-ERK pathway does not aggravate L-DOPA-induced dyskinesia in mice but prevents the decrease induced by lovastatin. Irene Ruiz-DeDiego, et al. Sci Rep. 2018;8:15381. PMC6194127, F6
Pathway figure: Schematic diagram illustrating D1R and NMDAR signaling cascades in heterozygous Nf1 mice
